Illustration showing the activation of a T lymphocyte (via a three‐signal pathway) by an antigen‐presenting cell
Immunosuppression: Conventions and controversies,  . Neil Mehta, et al. Clin Liver Dis (Hoboken). 2013 Aug;2(4):188-191. PMC6448643, Figure 1

Illustration showing the activation of a T lymphocyte (via a three‐signal pathway) by an antigen‐presenting cell. Further details include the specific sites targeted by the CNIs (tacrolimus and cyclosporine) showing inhibition of IL‐2 production. Monoclonal antibodies (basiliximab and daclizumab) target the IL‐2 receptor, whereas sirolimus, everolimus, MPA, MMF, and azathioprine interfere with the proliferative phase in the cell cycle. Abbreviations: AP‐1, activator protein 1; IKK, inhibitor of nuclear factor kappa; IL, interleukin; JAK3, Janus kinase 3; MAP, mitogen‐activated protein; MHC, major histocompatibility complex; MMF, mycophenolate mofetil; MPA, mycophenolate sodium; mRNA, messenger RNA; mTOR, mammalian target of rapamycin; NF‐κB, nuclear factor kappa B; NFAT, nuclear factor of activated T cells; PI‐3K, phosphoinositide 3‐kinase; TCR, T cell receptor. Reprinted with permission from Liver Transplantation. Copyright 2005, American Association for the Study of Liver Disease.

Text mining of the figure suggests these Homo sapiens genes: CD40, JAK3, CD28, MTOR
